# PPFI scaffold protein family
Organism: Homo sapiens
Source: HGNC, mainclass

Members (6):
1. PPFIA1, PPFIA2, PPFIA3, PPFIA4, PPFIBP1, PPFIBP2